A compound

[Properties]
Formula: C8H10O
Exact mass: 122.0732
Mol weight: 122.16

[Reactions]
this compound + NAD+ <=> 3-Methylbenzaldehyde + NADH + H+ (R05347, EC 1.1.1.90)
m-Xylene + Oxygen + 2 Reduced ferredoxin + 2 H+ <=> this compound + 2 Oxidized ferredoxin + H2O (R05443, EC 1.14.15.26)

[Pathways]
Xylene degradation (map00622)
Metabolic pathways (map01100)
Microbial metabolism in diverse environments (map01120)
Degradation of aromatic compounds (map01220)

[Modules]
Xylene degradation, xylene => methylbenzoate (M00537)

The compound described above: 3-Methylbenzyl alcohol
KEGG compound C07216

[Cross-references]
CAS: 587-03-1
PubChem: 9425
ChEBI: 180405 27995
PDB-CCD: B74[PDBj]
J-GLOBAL: J134.611C
